Candidate Homo sapiens genes, from OCR of the figure and alias matching: APC, MUSK, IMPACT

Caption: Overview of hTid-1 interactions in cellular signaling pathways. A hTid-1 interacts with the APC protein complex which further interacts with other proteins to regulate the Wnt signaling pathway. B hTid-1 interacts with Trk kinase which causes the phosphorylation of the tyrosine residues of hTid-1, facilitating Trk-dependent intracellular signaling. C hTid-1 interacts with the MuSK and Agrin proteins, which facilitates synaptic development via the Agrin signaling pathway
Paper: Putting human Tid-1 in context: an insight into its role in the cell and in different disease states. Sagarika Banerjee, et al. Cell Commun Signal. 2022;20:109. PMC9297570, F3
Pathway figure: Putting human Tid-1 in context: an insight into its role in the cell and in different disease states
